Pathway figure: Fasting Induces Nuclear Factor E2-Related Factor 2 and ATP-Binding Cassette Transporters via Protein Kinase A and Sirtuin-1 in Mouse and Human
Paper: Fasting Induces Nuclear Factor E2-Related Factor 2 and ATP-Binding Cassette Transporters via Protein Kinase A and Sirtuin-1 in Mouse and Human. Supriya R. Kulkarni, et al. Antioxid Redox Signal. 2014 Jan 1;20(1):15-30. PMC3880903, F8
Automatic matches of the figure's words to Homo sapiens gene names (unchecked): ABCC2, ABCC3, ABCC4
Automatic matches of the figure's words to Mus musculus gene names (unchecked): Abcc2, 106821731, Abcc3, Abcc4

Caption: Proposed model for fasting induced activation of NRF2-ARE pathway and expression of downstream target genes. Fasting increases circulating glucagon and epinephrine levels activating cAMP/PKA cascade, which eventually will increase Pgc-1α expression and also activate SIRT1. cAMP/PKA induces NRF2 binding to various AREs in a SIRT1-dependent manner leading to an increase in Nqo1, Abcc2–4 expression. Specifically, induction of Pgc-1α and SIRT1 can induce Nrf2 mRNA expression, which can lead to subsequent induction of Nrf2-regulated target genes, such as Nqo1 and Abcc2–4. In addition, activation of the PKA pathway increases NRF2 and SIRT1 recruitment to MARE_ARE elements in the ABCC2 promoter. It is hypothesized fasting will result in the production or accumulation of metabolic intermediates, which could be eliminated from hepatocytes via Abcc2–4. Fasting increases NAD+/NADH ratios, cAMP, bile acids, lipid peroxidation, glucuronide and glutathione (GSH) conjugation, and decreases GSH levels within the hepatocyte. GSH and glucuronide conjugates are substrates for Abcc2–4, some lipid peroxidation products are substrates for Abcc3. Abcc4 transports cyclic nucleotides, such as cAMP and cGMP. Overall, fasting could increase the hepatic efflux of metabolite conjugates and intermediates resulting from induction of the fasting response to maintain cellular homeostasis.
